Organism: Homo sapiens

Receptors in cell-cell communication lists:
ADRA1A (Alpha-1A adrenergic receptor): listed by CellPhoneDB v5; Signaling by Noradrenaline; ligand-receptor
ADRA1B (Alpha-1B adrenergic receptor): listed by CellPhoneDB v5; Signaling by Noradrenaline; ligand-receptor
ADRA1D (Alpha-1D adrenergic receptor): listed by CellPhoneDB v5; Signaling by Noradrenaline; ligand-receptor
ADRA2A (Alpha-2A adrenergic receptor): listed by CellPhoneDB v5; Signaling by Noradrenaline; ligand-receptor
ADRA2B (Alpha-2B adrenergic receptor): listed by CellPhoneDB v5; Signaling by Noradrenaline; ligand-receptor
ADRA2C (Alpha-2C adrenergic receptor): listed by CellPhoneDB v5; Signaling by Noradrenaline; ligand-receptor
ADRB1 (Beta-1 adrenergic receptor): listed by CellPhoneDB v5; Signaling by Noradrenaline; ligand-receptor
ADRB2 (Beta-2 adrenergic receptor): listed by CellPhoneDB v5; Signaling by Noradrenaline; ligand-receptor
ADRB3 (Beta-3 adrenergic receptor): listed by CellPhoneDB v5; Signaling by Noradrenaline; ligand-receptor

Ligand: Noradrenaline (made or released through DBH+SLC18A2)